# gamma-Oxalocrotonate
KEGG compound C03453
Also called: (Z)-5-Oxohex-2-enedioate; 4-Oxalocrotonate; (2Z)-5-Oxohex-2-enedioic acid

Properties:
  Formula: C6H6O5
  Exact mass: 158.0215
  Mol weight: 158.11

Reactions:
  gamma-Oxalocrotonate <=> 2-Hydroxy-2,4-pentadienoate + CO2 (R02602, EC 4.1.1.77)
  1,2,3-Trihydroxybenzene + Oxygen <=> gamma-Oxalocrotonate (R03246, EC 1.13.11.35)
  2-Aminomuconate + H2O <=> gamma-Oxalocrotonate + Ammonia (R03887, EC 3.5.99.5)
  2-Hydroxymuconate <=> gamma-Oxalocrotonate (R03966, EC 5.3.2.6)
  gamma-Oxalocrotonate + H2O <=> 4-Hydroxy-2-oxopentanoate + CO2 (R04223, EC 4.1.1.-)

Pathways:
  Benzoate degradation (map00362)
  Tryptophan metabolism (map00380)
  Dioxin degradation (map00621)
  Metabolic pathways (map01100)
  Microbial metabolism in diverse environments (map01120)
  Degradation of aromatic compounds (map01220)

Modules:
  Catechol meta-cleavage, catechol => acetyl-CoA / 4-methylcatechol => propanoyl-CoA (M00569)

Classification:
  Lipids > FA  Fatty acyls > FA01 Fatty Acids and Conjugates > FA0117 Dicarboxylic acids

Cross-references:
  PubChem: 6273
  ChEBI: 16967 32808
  LIPIDMAPS: LMFA01170133
  J-GLOBAL: J2.366.164K
